Carbonyl cyanide 4-(trifluoromethoxy)phenylhydrazone (cpd30718) in ModelSEED biochemistry

formula C10H5F3N4O, charge 0, mass 254.0

Synonyms: FCCP

Formed in:
- Carbonyl cyanide 4-(trifluoromethoxy)phenylhydrazone [inside] <=> Carbonyl cyanide 4-(trifluoromethoxy)phenylhydrazone [outside] (rxn39214)